PHLDA1: innate immunity interactions
Curated in InnateDB. Organism: Homo sapiens.

- PHLDA1 interacts with ELAVL1 (physical association; PHLDA1 rna). anti bait coimmunoprecipitation, epithelial cell, cervical cancer cell line, PMID 19322201